Compound: H2O (part 8 of 15)
KEGG compound C00001

## Reactions
- Spheroidene + 2 Oxygen + 4 Reduced ferredoxin + 4 H+ <=> Spheroidenone + 3 H2O + 4 Oxidized ferredoxin (R07537, EC 1.14.15.9)
- Hydroxyspheroidene + 2 Oxygen + 4 Reduced ferredoxin + 4 H+ <=> Hydroxyspheroidenone + 3 H2O + 4 Oxidized ferredoxin (R07538, EC 1.14.15.9)
- Spheroidenone + H2O <=> Hydroxyspheroidenone (R07539, EC 4.2.1.131)
- Chlorobactene + H2O <=> Hydroxychlorobactene (R07543, EC 4.2.1.131)
- (3R,2'S)-Myxol 2'-alpha-L-fucoside + 2 Reduced acceptor + 2 Oxygen <=> (3S,2'S)-4-Ketomyxol 2'-alpha-L-fucoside + 2 Acceptor + 3 H2O (R07557, EC 1.14.99.64)
- beta-Carotene + 2 Reduced ferredoxin + H+ + Oxygen <=> beta-Cryptoxanthin + 2 Oxidized ferredoxin + H2O (R07558, EC 1.14.15.24, 1.14.13.-)
- beta-Cryptoxanthin + 2 Reduced ferredoxin + H+ + Oxygen <=> Zeaxanthin + 2 Oxidized ferredoxin + H2O (R07559, EC 1.14.15.24, 1.14.13.-)
- Echinenone + 2 Reduced ferredoxin + H+ + Oxygen <=> 3'-Hydroxyechinenone + 2 Oxidized ferredoxin + H2O (R07561, EC 1.14.15.24, 1.14.13.-)
- Echinenone + 2 Reduced ferredoxin + H+ + Oxygen <=> 3-Hydroxyechinenone + 2 Oxidized ferredoxin + H2O (R07562, EC 1.14.15.24)
- Echinenone + 2 Reduced acceptor + 2 Oxygen <=> Canthaxanthin + 2 Acceptor + 3 H2O (R07563, EC 1.14.99.63)
- beta-Cryptoxanthin + 2 Reduced acceptor + 2 Oxygen <=> 3'-Hydroxyechinenone + 2 Acceptor + 3 H2O (R07564, EC 1.14.99.63)
- beta-Cryptoxanthin + 2 Reduced acceptor + 2 Oxygen <=> 3-Hydroxyechinenone + 2 Acceptor + 3 H2O (R07565, EC 1.14.99.64)
- 3'-Hydroxyechinenone + 2 Reduced acceptor + 2 Oxygen <=> Phoenicoxanthin + 2 Acceptor + 3 H2O (R07566, EC 1.14.99.64)
- 3-Hydroxyechinenone + 2 Reduced acceptor + 2 Oxygen <=> Phoenicoxanthin + 2 Acceptor + 3 H2O (R07567, EC 1.14.99.63)
- Canthaxanthin + 2 Reduced ferredoxin + H+ + Oxygen <=> Phoenicoxanthin + 2 Oxidized ferredoxin + H2O (R07568, EC 1.14.15.24)
- 3'-Hydroxyechinenone + 2 Reduced ferredoxin + H+ + Oxygen <=> Adonixanthin + 2 Oxidized ferredoxin + H2O (R07569, EC 1.14.15.24)
- 3-Hydroxyechinenone + 2 Reduced ferredoxin + H+ + Oxygen <=> Adonixanthin + 2 Oxidized ferredoxin + H2O (R07570, EC 1.14.15.24)
- Zeaxanthin + 2 Reduced acceptor + 2 Oxygen <=> Adonixanthin + 2 Acceptor + 3 H2O (R07571, EC 1.14.99.64)
- Phoenicoxanthin + 2 Reduced ferredoxin + H+ + Oxygen <=> Astaxanthin + 2 Oxidized ferredoxin + H2O (R07572, EC 1.14.15.24)
- Adonixanthin + 2 Reduced acceptor + 2 Oxygen <=> Astaxanthin + 2 Acceptor + 3 H2O (R07573, EC 1.14.99.64)
- (9S,10S)-10-Hydroxy-9-(phosphonooxy)octadecanoate + H2O <=> (9S,10S)-9,10-Dihydroxyoctadecanoate + Orthophosphate (R07582, EC 3.1.3.76)
- Phytic acid + H2O <=> 1L-myo-Inositol 1,2,3,4,6-pentakisphosphate + Orthophosphate (R07583, EC 3.1.3.72)
- Cholesterol-5alpha,6alpha-epoxide + H2O <=> 3beta,5alpha,6beta-Cholestanetriol (R07597, EC 3.3.2.11)
- L-Lysine + Oxygen + H2O <=> L-2-Aminoadipate 6-semialdehyde + Hydrogen peroxide + Ammonia (R07598, EC 1.4.3.20)
- L-Methionine + Thioredoxin disulfide + H2O <=> L-Methionine (S)-S-oxide + Thioredoxin (R07606, EC 1.8.4.11, 1.8.4.13)
- Peptide-L-methionine + Thioredoxin disulfide + H2O <=> Peptide-L-methionine (R)-S-oxide + Thioredoxin (R07607, EC 1.8.4.12)
- L-Methionine + Thioredoxin disulfide + H2O <=> L-Methionine (R)-S-oxide + Thioredoxin (R07608, EC 1.8.4.14)
- Reactive black 5 + Hydrogen peroxide <=> Oxidized reactive black 5 + 2 H2O (R07612, EC 1.11.1.16)
- LL-2,6-Diaminoheptanedioate + 2-Oxoglutarate <=> 2,3,4,5-Tetrahydrodipicolinate + L-Glutamate + H2O (R07613, EC 2.6.1.83)
- Protein-omega-N-(ADP-D-ribosyl)-L-arginine + H2O <=> ADP-ribose + Protein-L-arginine (R07626, EC 3.2.2.19)
- cis-Stilbene oxide + H2O <=> (+)-(1R,2R)-1,2-Diphenylethane-1,2-diol (R07627, EC 3.3.2.9)
- 3-Oxo-3-ureidopropanoate + H2O <=> Malonate + Urea (R07629, EC 3.5.1.95)
- Geranyl diphosphate + H2O <=> (+)-Linalool + Diphosphate (R07631, EC 4.2.3.25)
- Geranyl diphosphate + H2O <=> (-)-Linalool + Diphosphate (R07632, EC 4.2.3.26)
- L-Cysteate + H2O <=> Pyruvate + HSO3- + Ammonia (R07634, EC 4.4.1.25)
- (Z)-Phenylacetaldehyde oxime <=> Phenylacetonitrile + H2O (R07638, EC 1.14.14.44, 4.8.1.4)
- trans,trans-Farnesyl diphosphate + H2O <=> (1E,4S,5E,7R)-Germacra-1(10),5-dien-11-ol + Diphosphate (R07647, EC 4.2.3.22)
- D-Alanyl-D-alanine + H2O <=> 2 D-Alanine (R07651, EC 3.4.13.22)
- Undecaprenyl phosphate alpha-L-Ara4FN + H2O <=> Undecaprenyl phosphate alpha-L-Ara4N + Formate (R07662, EC 3.5.1.-)
- 3-Cresol + Oxygen + NADH + H+ <=> 3-Hydroxybenzyl alcohol + NAD+ + H2O (R07665, EC 1.14.13.-)
- 3-Hydroxybenzaldehyde + NADP+ + H2O <=> 3-Hydroxybenzoate + NADPH + H+ (R07666, EC 1.2.1.7)
- 3-Hydroxybenzaldehyde + NAD+ + H2O <=> 3-Hydroxybenzoate + NADH + H+ (R07667, EC 1.2.1.28, 1.2.1.64)
- beta-1,2,3,4,5,6-Hexachlorocyclohexane + H2O <=> beta-2,3,4,5,6-Pentachlorocyclohexanol + Hydrochloric acid (R07669, EC 3.8.1.5)
- beta-2,3,4,5,6-Pentachlorocyclohexanol + H2O <=> beta-2,3,5,6-Tetrachloro-1,4-cyclohexanediol + Hydrochloric acid (R07670, EC 3.8.1.5)
- beta-L-Galactose 1-phosphate + H2O <=> L-Galactose + Orthophosphate (R07674, EC 3.1.3.93)
- L-Ascorbate 6-phosphate + H2O <=> 3-Dehydro-L-gulonate 6-phosphate (R07677, EC 3.1.1.-)
- L-Galactono-1,4-lactone + H2O <=> L-Galactonate (R07680, EC 3.1.1.-)
- (Z)-4-(2-Hydroxy-5-sulfonatophenyl)-2-oxo-3-butenoate + 2 H2O <=> 5-Sulfosalicylate + Pyruvate (R07685)
- 4-(3-Hydroxy-2-naphthyl)-2-oxobut-3-enoic acid + 2 H2O <=> 3-Hydroxy-2-naphthoate + Pyruvate (R07692)
- trans-9(S),10(S)-Dihydrodiolphenanthrene <=> 9-Hydroxyphenanthrene + H2O (R07708)
- Salicylate + NADH + Oxygen + H+ <=> 2,5-Dihydroxybenzoate + NAD+ + H2O (R07709, EC 1.14.13.172)
- Salicylate + NADPH + Oxygen + H+ <=> 2,5-Dihydroxybenzoate + NADP+ + H2O (R07710, EC 1.14.13.172)
- Liquiritigenin + NADPH + H+ + Oxygen <=> 6,7,4'-Trihydroxyflavanone + NADP+ + H2O (R07711, EC 1.14.13.-)
- Liquiritigenin + 2-Oxoglutarate + Oxygen <=> 7,4'-Dihydroxyflavone + Succinate + CO2 + H2O (R07712, EC 1.14.20.5)
- (3Z)-4-(2-Carboxyphenyl)-2-oxobut-3-enoate + H2O <=> 2-Carboxybenzaldehyde + Pyruvate (R07713, EC 4.1.2.34)
- 7,4'-Dihydroxyflavone + 2 NADPH + 2 H+ + Oxygen <=> 2,7,4'-Trihydroxyisoflavanone + 2 NADP+ + H2O (R07714)
- 6,7,4'-Trihydroxyflavanone + Oxygen + [Reduced NADPH---hemoprotein reductase] <=> 2,6,7,4'-Tetrahydroxyisoflavanone + H2O + [Oxidized NADPH---hemoprotein reductase] (R07715, EC 1.14.14.87)
- 2,7-Dihydroxy-4'-methoxyisoflavanone <=> Formononetin + H2O (R07723, EC 4.2.1.105)
- o-Nitrobenzoate + 2 NADPH + 2 H+ <=> o-Hydroxylaminobenzoate + 2 NADP+ + H2O (R07727, EC 1.7.1.-)
- 2'-Hydroxydihydrodaidzein + NADPH + H+ <=> 3,9-Dihydroxypterocarpan + NADP+ + H2O (R07728)
- o-Hydroxylaminobenzoate + 2 H+ <=> Anthranilate + H2O (R07734, EC 1.4.-.-)
- 7,2'-Dihydroxy-4'-methoxy-isoflavanol <=> Medicarpin + H2O (R07738, EC 4.2.1.139)
- Calycosin + [Reduced NADPH---hemoprotein reductase] + Oxygen <=> Pseudobaptigenin + [Oxidized NADPH---hemoprotein reductase] + 2 H2O (R07745, EC 1.14.19.63)
- Pseudobaptigenin + [Reduced NADPH---hemoprotein reductase] + Oxygen <=> 2',7-Dihydroxy-4',5'-methylenedioxyisoflavone + [Oxidized NADPH---hemoprotein reductase] + H2O (R07746, EC 1.14.14.90)
- (+)-Sophorol + NADPH + H+ <=> (+)-Maackiain + NADP+ + H2O (R07748)
- (-)-Sophorol + NADPH + H+ <=> (-)-Maackiain + NADP+ + H2O (R07752)
- 3-Hydroxyoctadecanoyl-CoA <=> (2E)-Octadecenoyl-CoA + H2O (R07760, EC 4.2.1.134)
- (3R)-3-Hydroxyoctadecanoyl-[acyl-carrier protein] <=> (2E)-Octadecenoyl-[acp] + H2O (R07764, EC 2.3.1.-, 4.2.1.-)
- Cobalt-precorrin 5A + H2O <=> Cobalt-precorrin 5B + Acetaldehyde (R07772, EC 3.7.1.12)
- Biochanin A + [Reduced NADPH---hemoprotein reductase] + Oxygen <=> Pratensein + [Oxidized NADPH---hemoprotein reductase] + H2O (R07776, EC 1.14.14.88)
- Liquiritigenin + Oxygen + [Reduced NADPH---hemoprotein reductase] <=> 2,7,4'-Trihydroxyisoflavanone + H2O + [Oxidized NADPH---hemoprotein reductase] (R07777, EC 1.14.14.87)
- Naringenin + Oxygen + [Reduced NADPH---hemoprotein reductase] <=> 2-Hydroxy-2,3-dihydrogenistein + H2O + [Oxidized NADPH---hemoprotein reductase] (R07778, EC 1.14.14.87)
- Bromoxynil + 2 NADPH + 2 H+ + Oxygen <=> 2,6-Dibromohydroquinone + 2 NADP+ + Hydrogen cyanide + H2O (R07779, EC 1.14.13.50)
- Bromoxynil + H2O <=> 3,5-Dibromo-4-hydroxybenzamide (R07780, EC 4.2.1.84)
- 3,5-Dibromo-4-hydroxybenzamide + H2O <=> 3,5-Dibromo-4-hydroxybenzoate + Ammonia (R07782, EC 3.5.1.-)
- 22alpha-Hydroxy-campesterol + [Reduced NADPH---hemoprotein reductase] + Oxygen <=> (22R,23R)-22,23-Dihydroxycampesterol + [Oxidized NADPH---hemoprotein reductase] + H2O (R07786, EC 1.14.14.147)
- (22S)-22-Hydroxycampest-4-en-3-one + [Reduced NADPH---hemoprotein reductase] + Oxygen <=> (22R,23R)-22,23-Dihydroxy-campest-4-en-3-one + [Oxidized NADPH---hemoprotein reductase] + H2O (R07787, EC 1.14.14.147)
- 22alpha-Hydroxy-5alpha-campestan-3-one + [Reduced NADPH---hemoprotein reductase] + Oxygen <=> 3-Dehydro-6-deoxoteasterone + [Oxidized NADPH---hemoprotein reductase] + H2O (R07791, EC 1.14.14.147)
- 3-epi-6-Deoxocathasterone + [Reduced NADPH---hemoprotein reductase] + Oxygen <=> 6-Deoxotyphasterol + [Oxidized NADPH---hemoprotein reductase] + H2O (R07792, EC 1.14.14.147)
- 3-Sulfocatechol + Oxygen + H2O <=> 2-Hydroxymuconate + Sulfite (R07795, EC 1.13.11.2)
- 1-Hydro-1,1a-dihydroxy-9-fluorenone + H2O <=> 2,3-Dihydroxy-2'-carboxybiphenyl + 2 H+ (R07800, EC 1.3.-.-)
- 2-Hydroxy-6-oxo-6-(2-carboxyphenyl)-hexa-2,4-dienoate + H2O <=> Phthalate + 2-Hydroxy-2,4-pentadienoate (R07802, EC 3.7.1.-)
- Keratan sulfate + H2O <=> Keratan sulfate + G01945 (R07805, EC 3.2.1.103)
- G01945 + H2O <=> G01977 + Sulfate (R07806, EC 3.1.6.4)
- G01977 + H2O <=> G13073 + D-Galactose (R07807, EC 3.2.1.23)
- G13073 + H2O <=> G13074 + Sulfate (R07808, EC 3.1.6.14)
- G13074 + H2O <=> G01391 + N-Acetyl-D-glucosamine (R07809, EC 3.2.1.52)
- G13073 + H2O <=> G01391 + N-Acetyl-D-glucosamine 6-sulfate (R07810, EC 3.2.1.52)
- Heparan sulfate + H2O <=> Heparan sulfate + G13034 (R07811, EC 3.2.1.166, 3.2.1.-)
- G13034 + H2O <=> G13035 + Sulfate (R07812, EC 3.1.6.13)
- G13035 + H2O <=> G13036 + L-Iduronic acid (R07813, EC 3.2.1.76)
- G13036 + H2O <=> G13037 + Sulfate (R07814, EC 3.10.1.1)
- G13038 + H2O <=> G13039 + N-Acetyl-D-glucosamine (R07816, EC 3.2.1.50)
- G13039 + H2O <=> G13040 + Sulfate (R07817, EC 3.1.6.18)
- G13040 + H2O <=> G09660 + D-Glucuronate (R07818, EC 3.2.1.31)
- G09660 + H2O <=> G02632 + Sulfate (R07819, EC 3.1.6.14)
- Dermatan sulfate + H2O <=> Dermatan sulfate + G13041 (R07820, EC 3.2.-.-)
- G13041 + H2O <=> G13042 + Sulfate (R07821, EC 3.1.6.13)
- G13042 + H2O <=> G12336 + L-Iduronic acid (R07822, EC 3.2.1.76)
- G12336 + H2O <=> G13043 + Sulfate (R07823, EC 3.1.6.12)
- G13043 + H2O <=> DWA-2 + N-Acetylgalactosamine (R07824, EC 3.2.1.35)
- G12336 + H2O <=> DWA-2 + N-Acetylgalactosamine 4-sulfate (R07825, EC 3.2.1.35)
- Dihydrophloroglucinol + H2O <=> 3-Hydroxy-5-oxohexanoate (R07831, EC 3.7.1.-)
- Terephthalate + H2O <=> Benzoate + Carbonic acid (R07835)
- Thiobenzamide + Oxygen + NADPH + H+ <=> Thiobenzamide S-oxide + NADP+ + H2O (R07836, EC 1.14.13.-)
- Thiobenzamide S-oxide + NADPH + H+ + Oxygen <=> Thiobenzamide S,S-dioxide + NADP+ + H2O (R07837, EC 1.14.13.-)
- alpha-Carotene + [Reduced NADPH---hemoprotein reductase] + Oxygen <=> alpha-Cryptoxanthin + [Oxidized NADPH---hemoprotein reductase] + H2O (R07850, EC 1.14.14.158)
- alpha-Cryptoxanthin + 2 Reduced ferredoxin + H+ + Oxygen <=> Lutein + 2 Oxidized ferredoxin + H2O (R07851, EC 1.14.15.24)
- Phenylacetonitrile + H2O <=> 2-Phenylacetamide (R07854, EC 4.2.1.84)
- Phenylacetonitrile + 2 H2O <=> Phenylacetic acid + Ammonia (R07855, EC 3.5.5.1)
- Phosphatidylcholine + H2O <=> 1-Acyl-sn-glycero-3-phosphocholine + (9Z,12Z,15Z)-Octadecatrienoic acid (R07859, EC 3.1.1.4)
- Phosphatidylcholine + H2O <=> 2-Acyl-sn-glycero-3-phosphocholine + (9Z,12Z,15Z)-Octadecatrienoic acid (R07860, EC 3.1.1.32)
- (9Z,12Z,15Z)-Octadecatrienoic acid + Reduced acceptor + Oxygen <=> Stearidonic acid + Acceptor + 2 H2O (R07861, EC 1.14.19.-)
- 13(S)-HPOT <=> (9Z,15Z)-(13S)-12,13-Epoxyoctadeca-9,11,15-trienoic acid + H2O (R07863, EC 4.2.1.92)
- 9(S)-HPOT <=> 9,10-EOT + H2O (R07865, EC 4.2.1.92)
- 9(S)-HPOT <=> Colnelenic acid + H2O (R07867, EC 4.2.1.121)
- 13(S)-HPOT <=> Etherolenic acid + H2O (R07871)
- 2-Naphthoyl-CoA + H2O <=> 2-Naphthoic acid + CoA (R07881, EC 2.8.3.-)
- 3-Hydroxy-OPC8-CoA <=> trans-2-Enoyl-OPC8-CoA + H2O (R07889, EC 4.2.1.17, 4.2.1.74)
- 3-Hydroxy-OPC6-CoA <=> trans-2-Enoyl-OPC6-CoA + H2O (R07893, EC 4.2.1.17, 4.2.1.74)
- 3-Hydroxy-OPC4-CoA <=> trans-2-Enoyl-OPC4-CoA + H2O (R07897, EC 4.2.1.17, 4.2.1.74)
- (+)-7-Isojasmonic acid CoA + H2O <=> CoA + (+)-7-Isojasmonic acid (R07902, EC 3.2.1.-)
- 7-Methylxanthosine + H2O <=> 7-Methylxanthine + D-Ribose (R07918, EC 3.2.2.25)
- (9Z,12Z,15Z)-Octadecatrienoyl-CoA + 2 Ferrocytochrome b5 + Oxygen + 2 H+ <=> (6Z,9Z,12Z,15Z)-Octadecatetraenoyl-CoA + 2 Ferricytochrome b5 + 2 H2O (R07933, EC 1.14.19.3)
- (3R,6Z,9Z,12Z,15Z,18Z,21Z)-3-Hydroxytetracosahexaenoyl-CoA <=> (2E,6Z,9Z,12Z,15Z,18Z,21Z)-Tetracosaheptaenoyl-CoA + H2O (R07935, EC 4.2.1.119)
- Caffeine + NADPH + Oxygen + H+ <=> 1,7-Dimethylxanthine + NADP+ + Formaldehyde + H2O (R07939, EC 1.14.13.179, 1.14.14.1)
- 1-Methylxanthine + H2O + Oxygen <=> 1-Methyluric acid + Hydrogen peroxide (R07942, EC 1.17.3.2)
- (R)-Nicotine + Acceptor + H2O <=> (R)-6-Hydroxynicotine + Reduced acceptor (R07946, EC 1.5.99.4)
- 2,6-Dihydroxypseudooxynicotine <=> 2,6-Dihydroxy-N-methylmyosmine + H2O (R07947)
- (3R,6Z,9Z,12Z,15Z,18Z)-3-Hydroxytetracosapentaenoyl-CoA <=> (2E,6Z,9Z,12Z,15Z,18Z)-Tetracosahexaenoyl-CoA + H2O (R07951, EC 4.2.1.119)
- Caffeine + NADH + H+ + Oxygen <=> 1,7-Dimethylxanthine + NAD+ + Formaldehyde + H2O (R07954, EC 1.14.13.179)
- Caffeine + NADH + H+ + Oxygen <=> Theobromine + NAD+ + Formaldehyde + H2O (R07955, EC 1.14.13.178)
- Caffeine + NADPH + H+ + Oxygen <=> Theobromine + NADP+ + Formaldehyde + H2O (R07956, EC 1.14.13.178)
- 1,7-Dimethylxanthine + NADH + H+ + Oxygen <=> 7-Methylxanthine + NAD+ + Formaldehyde + H2O (R07957, EC 1.14.13.178)
- 1,7-Dimethylxanthine + NADPH + H+ + Oxygen <=> 7-Methylxanthine + NADP+ + Formaldehyde + H2O (R07958, EC 1.14.13.178)
- 1,7-Dimethylxanthine + NADH + H+ + Oxygen <=> 1-Methylxanthine + NAD+ + Formaldehyde + H2O (R07959, EC 1.13.12.-)
- 1,7-Dimethylxanthine + NADPH + H+ + Oxygen <=> 1-Methylxanthine + NADP+ + Formaldehyde + H2O (R07960, EC 1.13.12.-)
- Theobromine + NADH + H+ + Oxygen <=> 7-Methylxanthine + NAD+ + Formaldehyde + H2O (R07961, EC 1.14.13.179)
- Theobromine + NADPH + H+ + Oxygen <=> 7-Methylxanthine + NADP+ + Formaldehyde + H2O (R07962, EC 1.14.13.179)
- Theobromine + NADH + H+ + Oxygen <=> 3-Methylxanthine + NAD+ + Formaldehyde + H2O (R07963, EC 1.13.12.-)
- Theobromine + NADPH + H+ + Oxygen <=> 3-Methylxanthine + NADP+ + Formaldehyde + H2O (R07964, EC 1.13.12.-)
- 7-Methylxanthine + NADH + H+ + Oxygen <=> Xanthine + NAD+ + Formaldehyde + H2O (R07965, EC 1.14.13.128)
- 7-Methylxanthine + NADPH + H+ + Oxygen <=> Xanthine + NADP+ + Formaldehyde + H2O (R07966, EC 1.14.13.128)
- 3-Methylxanthine + NADH + H+ + Oxygen <=> Xanthine + NAD+ + Formaldehyde + H2O (R07967, EC 1.14.13.179)
- 3-Methylxanthine + NADPH + H+ + Oxygen <=> Xanthine + NADP+ + Formaldehyde + H2O (R07968, EC 1.14.13.179)
- 1-Methylxanthine + NADH + H+ + Oxygen <=> Xanthine + NAD+ + Formaldehyde + H2O (R07969, EC 1.14.13.178)
- 1-Methylxanthine + NADPH + H+ + Oxygen <=> Xanthine + NADP+ + Formaldehyde + H2O (R07970, EC 1.14.13.178)
- Caffeine + NADH + H+ + Oxygen <=> Theophylline + NAD+ + Formaldehyde + H2O (R07971, EC 1.13.12.-)
- Caffeine + NADPH + H+ + Oxygen <=> Theophylline + NADP+ + Formaldehyde + H2O (R07972, EC 1.13.12.-)
- Theophylline + NADH + H+ + Oxygen <=> 3-Methylxanthine + NAD+ + Formaldehyde + H2O (R07973, EC 1.14.13.178)
- Theophylline + NADPH + H+ + Oxygen <=> 3-Methylxanthine + NADP+ + Formaldehyde + H2O (R07974, EC 1.14.13.178)
- Theophylline + NADH + H+ + Oxygen <=> 1-Methylxanthine + NAD+ + Formaldehyde + H2O (R07975, EC 1.14.13.179)
- Theophylline + NADPH + H+ + Oxygen <=> 1-Methylxanthine + NADP+ + Formaldehyde + H2O (R07976, EC 1.14.13.179)
- 1,7-Dimethylxanthine + Oxygen + H2O <=> 1,7-Dimethyluric acid + Hydrogen peroxide (R07977, EC 1.17.3.2)
- Theobromine + H2O + Oxygen <=> 3,7-Dimethyluric acid + Hydrogen peroxide (R07978, EC 1.17.3.2)
- 7-Methylxanthine + Oxygen + H2O <=> 7-Methyluric acid + Hydrogen peroxide (R07979, EC 1.17.3.2)
- Caffeine + Ubiquinone + H2O <=> 1,3,7-Trimethyluric acid + Ubiquinol (R07980, EC 1.17.5.2)
- 1,3,7-Trimethyluric acid + Oxygen + 2 H2O <=> 3,6,8-Trimethylallantoin + CO2 + Hydrogen peroxide (R07981, EC 1.7.3.3)
- 3,6,8-Trimethylallantoin + 2 H2O <=> N,N'-Dimethylurea + N-Methylurea + Glyoxylate (R07982)
- 2,6-Dihydroxynicotinate + H2O + Oxygen <=> Maleamate + CO2 + Formate (R07983)
- 6-Oxo-1,4,5,6-tetrahydronicotinate + 2 H2O <=> 2-Formylglutarate + Ammonia (R07984, EC 3.5.2.18)
- (S)-2-(Hydroxymethyl)glutarate <=> 2-Methyleneglutarate + H2O (R07986)
- Liquiritigenin + [Reduced NADPH---hemoprotein reductase] + Oxygen <=> Butin + [Oxidized NADPH---hemoprotein reductase] + H2O (R08002, EC 1.14.14.82)
- Eriodictyol chalcone + Oxygen <=> Bracteatin + H2O (R08005, EC 1.21.3.6)
- 2',4,4',6'-Tetrahydroxychalcone 4'-O-glucoside + Oxygen <=> Aureusidin 6-O-glucoside + H2O (R08008, EC 1.21.3.6)
- 2',3,4,4',6'-Peptahydroxychalcone 4'-O-glucoside + Oxygen <=> Bracteatin 6-O-glucoside + H2O (R08009, EC 1.21.3.6)
- 2 2',3,4,4',6'-Peptahydroxychalcone 4'-O-glucoside + Oxygen <=> 2 Aureusidin 6-O-glucoside + 2 H2O (R08010, EC 1.21.3.6)
- Trinitrotoluene + 2 NADPH + 2 H+ <=> 4-Hydroxylamino-2,6-dinitrotoluene + 2 NADP+ + H2O (R08014, EC 1.-.-.-)
- 4-Hydroxylamino-2,6-dinitrotoluene + 2 NADPH + 2 H+ <=> 2,4-Dihydroxylamino-6-nitrotoluene + 2 NADP+ + H2O (R08015, EC 1.7.1.-)
- 2,4-Dihydroxylamino-6-nitrotoluene + NADPH + H+ <=> 4-Amino-2-hydroxylamino-6-nitrotoluene + NADP+ + H2O (R08016, EC 1.7.1.-)
- Trinitrotoluene + 2 NADH + 2 H+ <=> 4-Hydroxylamino-2,6-dinitrotoluene + 2 NAD+ + H2O (R08017, EC 1.-.-.-)
- 4-Hydroxylamino-2,6-dinitrotoluene + NADH + H+ <=> 4-Amino-2,6-dinitrotoluene + NAD+ + H2O (R08018, EC 1.7.1.-)
- 4-Hydroxylamino-2,6-dinitrotoluene + NADPH + H+ <=> 4-Amino-2,6-dinitrotoluene + NADP+ + H2O (R08019, EC 1.7.1.-)
- 4 4-Hydroxylamino-2,6-dinitrotoluene + Oxygen <=> 2 2,2',6,6'-Tetranitro-4,4'-azoxytoluene + 4 H2O (R08020)
- Garbanzol + [Reduced NADPH---hemoprotein reductase] + Oxygen <=> Fustin + [Oxidized NADPH---hemoprotein reductase] + H2O (R08032, EC 1.14.14.82)
- 2 4-Hydroxylamino-2,6-dinitrotoluene + 2 2-Hydroxylamino-4,6-dinitrotoluene + Oxygen <=> 2 2,4',6,6'-Tetranitro-2',4-azoxytoluene + 4 H2O (R08037)
- 4 2-Hydroxylamino-4,6-dinitrotoluene + Oxygen <=> 2 4,4',6,6'-Tetranitro-2,2'-azoxytoluene + 4 H2O (R08038)
- Trinitrotoluene + 2 NADH + 2 H+ <=> 2-Hydroxylamino-4,6-dinitrotoluene + 2 NAD+ + H2O (R08042, EC 1.-.-.-)
- 2-Hydroxylamino-4,6-dinitrotoluene + NADH + H+ <=> 2-Amino-4,6-dinitrotoluene + NAD+ + H2O (R08043, EC 1.7.1.-)
- 2-Amino-4,6-dinitrotoluene + 3 NADH + 3 H+ <=> 2,6-Diamino-4-nitrotoluene + 3 NAD+ + 2 H2O (R08044, EC 1.7.1.-)
- 2-Amino-4,6-dinitrotoluene + 3 NADH + 3 H+ <=> 2,4-Diamino-6-nitrotoluene + 3 NAD+ + 2 H2O (R08045, EC 1.7.1.-)
- 4-Amino-2,6-dinitrotoluene + 3 NADH + 3 H+ <=> 2,4-Diamino-6-nitrotoluene + 3 NAD+ + 2 H2O (R08046, EC 1.7.1.-)
- 4-Amino-2,6-dinitrotoluene + 2 NADH + 2 H+ <=> 4-Amino-2-hydroxylamino-6-nitrotoluene + 2 NAD+ + H2O (R08047, EC 1.7.1.-)
- Isopentenyladenosine-5'-triphosphate + [Reduced NADPH---hemoprotein reductase] + Oxygen <=> trans-Zeatin riboside triphosphate + [Oxidized NADPH---hemoprotein reductase] + H2O (R08053)
- Isopentenyladenosine-5'-diphosphate + [Reduced NADPH---hemoprotein reductase] + Oxygen <=> trans-Zeatin riboside diphosphate + [Oxidized NADPH---hemoprotein reductase] + H2O (R08054)
- N6-(delta2-Isopentenyl)-adenosine 5'-monophosphate + [Reduced NADPH---hemoprotein reductase] + Oxygen <=> trans-Zeatin riboside monophosphate + [Oxidized NADPH---hemoprotein reductase] + H2O (R08055)
- D-Glucarate <=> 2-Dehydro-3-deoxy-D-glucarate + H2O (R08056, EC 4.2.1.40)
- 5,6,7,8-Tetrahydromethanopterin + Formaldehyde <=> 5,10-Methylenetetrahydromethanopterin + H2O (R08058, EC 4.2.1.147)
- Formylmethanofuran + H2O <=> Formate + Methanofuran (R08060, EC 1.2.7.12)
- Isopentenyladenosine-5'-triphosphate + H2O <=> Isopentenyladenosine-5'-diphosphate + Orthophosphate (R08061)
- Isopentenyladenosine-5'-diphosphate + H2O <=> N6-(delta2-Isopentenyl)-adenosine 5'-monophosphate + Orthophosphate (R08062)
- trans-Zeatin riboside triphosphate + H2O <=> trans-Zeatin riboside diphosphate + Orthophosphate (R08063)
- trans-Zeatin riboside diphosphate + H2O <=> trans-Zeatin riboside monophosphate + Orthophosphate (R08064)
- Isopentenyl adenosine + [Reduced NADPH---hemoprotein reductase] + Oxygen <=> trans-Zeatin riboside + [Oxidized NADPH---hemoprotein reductase] + H2O (R08066)
- N6-(Delta2-Isopentenyl)-adenine + [Reduced NADPH---hemoprotein reductase] + Oxygen <=> Zeatin + [Oxidized NADPH---hemoprotein reductase] + H2O (R08068)
- N6-(delta2-Isopentenyl)-adenosine 5'-monophosphate + H2O <=> Isopentenyl adenosine + Orthophosphate (R08069)
- trans-Zeatin riboside monophosphate + H2O <=> trans-Zeatin riboside + Orthophosphate (R08070)
- Dihydrozeatin riboside monophosphate + H2O <=> Dihydrozeatin riboside + Orthophosphate (R08071)
- Isopentenyl adenosine + H2O <=> N6-(Delta2-Isopentenyl)-adenine + D-Ribose (R08072)
- trans-Zeatin riboside + H2O <=> Zeatin + D-Ribose (R08073)
- Dihydrozeatin riboside + H2O <=> Dihydrozeatin + D-Ribose (R08074)
- cis-Zeatin riboside monophosphate + H2O <=> cis-Zeatin riboside + Orthophosphate (R08079)
- cis-Zeatin riboside + H2O <=> cis-Zeatin + D-Ribose (R08080)
- Pinocembrin + 2-Oxoglutarate + Oxygen <=> Chrysin + Succinate + CO2 + H2O (R08081, EC 1.14.20.5)
- Pinobanksin + 2-Oxoglutarate + Oxygen <=> Galangin + Succinate + CO2 + H2O (R08082, EC 1.14.20.6)
- Geranial + NAD+ + H2O <=> Geranic acid + NADH + H+ (R08086, EC 1.2.1.86)
- (R)-(+)-Citronellal + NAD+ + H2O <=> Citronellate + NADH + H+ (R08087, EC 1.2.1.-)
- (2E)-5-Methylhexa-2,4-dienoyl-CoA + H2O <=> 3-Hydroxy-5-methylhex-4-enoyl-CoA (R08093, EC 4.2.1.17)
- (S)-(-)-Citronellal + NAD+ + H2O <=> Citronellate + NADH + H+ (R08096, EC 1.2.1.-)
- Geranic acid + CoA <=> trans-Geranyl-CoA + H2O (R08097, EC 2.8.3.-)
- 4-Fluorobenzoyl-CoA + H2O <=> 4-Hydroxybenzoyl-CoA + Hydrofluoric acid (R08118, EC 3.8.1.7)
- 5-Fluoromuconolactone + H2O <=> 2-Maleylacetate + Hydrofluoric acid (R08120, EC 3.1.1.45)
- 4-Fluoromuconolactone + H2O <=> 2-Maleylacetate + Hydrofluoric acid (R08121, EC 3.1.1.45)
- Fructoselysine 6-phosphate + H2O <=> L-Lysine + D-Glucose 6-phosphate (R08125, EC 3.5.-.-)
- Luteolin 7-O-[beta-D-glucuronosyl-(1->2)-beta-D-glucuronide]-4'-O-beta-D-glucuronide + H2O <=> Luteolin 7-O-[beta-D-glucuronosyl-(1->2)-beta-D-glucuronide] + D-Glucuronate (R08127, EC 3.2.1.31)
- 2,22-Dideoxyecdysone + Oxygen + 2 Reduced adrenal ferredoxin + 2 H+ <=> 2-Deoxyecdysone + 2 Oxidized adrenal ferredoxin + H2O (R08134, EC 1.14.15.44, 1.14.-.-)
- 2,22-Dideoxy-3-dehydroecdysone + Oxygen + 2 Reduced adrenal ferredoxin + 2 H+ <=> 3-Dehydro-2-deoxyecdysone + 2 Oxidized adrenal ferredoxin + H2O (R08138, EC 1.14.15.44, 1.14.-.-)
- trans,trans-Farnesyl diphosphate + 2 H2O <=> (2E,6E)-Farnesol + 2 Orthophosphate (R08144, EC 3.1.3.-)
- 2-trans,6-trans-Farnesal + NAD+ + H2O <=> Farnesoic acid + NADH + H+ (R08146, EC 1.2.1.3)
- Methyl farnesoate + [Reduced NADPH---hemoprotein reductase] + Oxygen <=> Juvenile hormone III + [Oxidized NADPH---hemoprotein reductase] + H2O (R08148, EC 1.14.14.127)
- Juvenile hormone III + H2O <=> Juvenile hormone III acid + Methanol (R08149, EC 3.1.1.59)
- (10S)-Juvenile hormone III diol + H2O <=> (10S)-Juvenile hormone III acid diol + Methanol (R08150, EC 3.1.1.59)
- Juvenile hormone III acid + H2O <=> (10S)-Juvenile hormone III acid diol (R08152)
- Juvenile hormone III + H2O <=> (10S)-Juvenile hormone III diol (R08153)
- Octanoyl-[acp] + H2O <=> Acyl-carrier protein + Octanoic acid (R08157, EC 3.1.2.21)
- Decanoyl-[acp] + H2O <=> Acyl-carrier protein + Decanoic acid (R08158, EC 3.1.2.21)
- Tetradecanoyl-[acp] + H2O <=> Acyl-carrier protein + Tetradecanoic acid (R08159, EC 3.1.2.14)
- L-Tryptophan + 2 [Reduced NADPH---hemoprotein reductase] + 2 Oxygen <=> Indole-3-acetaldehyde oxime + 2 [Oxidized NADPH---hemoprotein reductase] + CO2 + 3 H2O (R08160, EC 1.14.14.156)
- Hexadecanoyl-[acp] + 2 Reduced ferredoxin + Oxygen + 2 H+ <=> Hexadecenoyl-[acyl-carrier protein] + 2 Oxidized ferredoxin + 2 H2O (R08161, EC 1.14.19.2)
- Hexadecenoyl-[acyl-carrier protein] + H2O <=> Acyl-carrier protein + (9Z)-Hexadecenoic acid (R08162, EC 3.1.2.14)
- Octadecanoyl-[acyl-carrier protein] + H2O <=> Acyl-carrier protein + Octadecanoic acid (R08163, EC 3.1.2.14)
- Indole-3-acetaldehyde oxime + L-Cysteine + NADPH + Oxygen + H+ <=> S-(Indolylmethylthiohydroximoyl)-L-cysteine + NADP+ + 2 H2O (R08168, EC 1.14.14.45)
- S-(Indolylmethylthiohydroximoyl)-L-cysteine + H2O <=> Indolylmethylthiohydroximate + Pyruvate + Ammonia (R08170, EC 4.4.1.-)
- 3'-N-Debenzoyl-2'-deoxytaxol + [Reduced NADPH---hemoprotein reductase] + Oxygen <=> 3'-N-Debenzoyltaxol + [Oxidized NADPH---hemoprotein reductase] + H2O (R08173, EC 1.14.14.193, 1.14.-.-)
- Stearoyl-CoA + H2O <=> CoA + Octadecanoic acid (R08174, EC 3.1.2.2)
- Eicosanoyl-CoA + H2O <=> CoA + Icosanoic acid (R08175, EC 3.1.2.2)
- Oleoyl-CoA + H2O <=> CoA + (9Z)-Octadecenoic acid (R08176, EC 3.1.2.2)
- Linoleoyl-CoA + H2O <=> CoA + Linoleate (R08177, EC 3.1.2.2)
- (9Z,12Z,15Z)-Octadecatrienoyl-CoA + H2O <=> CoA + (9Z,12Z,15Z)-Octadecatrienoic acid (R08178, EC 3.1.2.2)
- (5Z,8Z,11Z,14Z,17Z)-Icosapentaenoyl-CoA + H2O <=> CoA + (5Z,8Z,11Z,14Z,17Z)-Icosapentaenoic acid (R08179, EC 3.1.2.2)
- (4Z,7Z,10Z,13Z,16Z,19Z)-Docosahexaenoyl-CoA + H2O <=> CoA + (4Z,7Z,10Z,13Z,16Z,19Z)-Docosahexaenoic acid (R08180, EC 3.1.2.2)
- gamma-Linolenoyl-CoA + H2O <=> CoA + (6Z,9Z,12Z)-Octadecatrienoic acid (R08181, EC 3.1.2.2)
- 8,11,14-Eicosatrienoyl-CoA + H2O <=> CoA + Dihomo-gamma-linolenate (R08182, EC 3.1.2.2)
- Arachidonyl-CoA + H2O <=> CoA + Arachidonate (R08183, EC 3.1.2.2)
- Docosanoyl-CoA + H2O <=> CoA + Docosanoic acid (R08184, EC 3.1.2.-)
- Tetracosanoyl-CoA + H2O <=> CoA + Tetracosanoic acid (R08185, EC 3.1.2.-)
- Icosenoyl-CoA + H2O <=> CoA + Icosenoic acid (R08186, EC 3.1.2.-)
- Docosenoyl-CoA + H2O <=> CoA + Erucic acid (R08187, EC 3.1.2.-)
- Tetracosenoyl-CoA + H2O <=> CoA + (15Z)-Tetracosenoic acid (R08188, EC 3.1.2.-)
- (7Z,10Z,13Z,16Z,19Z)-Docosapentaenoyl-CoA + H2O <=> CoA + (7Z,10Z,13Z,16Z,19Z)-Docosapentaenoic acid (R08189, EC 3.1.2.-)
- (11Z,14Z)-Icosadienoyl-CoA + H2O <=> CoA + Icosadienoic acid (R08190, EC 3.1.2.-)
- (7Z,10Z,13Z,16Z)-Docosatetraenoyl-CoA + H2O <=> CoA + Adrenic acid (R08191, EC 3.1.2.-)
- (11Z,14Z,17Z)-Icosatrienoyl-CoA + H2O <=> CoA + Icosatrienoic acid (R08192, EC 3.1.2.-)
- 3-Phosphonopyruvate + H2O <=> Pyruvate + Orthophosphate (R08200, EC 3.11.1.3)
- Chlorophyllide + Oxygen + NADPH + H+ <=> 7(1)-Hydroxychlorophyllide a + H2O + NADP+ (R08203, EC 1.14.13.122)
- 7(1)-Hydroxychlorophyllide a + Oxygen + NADPH + H+ <=> Chlorophyllide b + 2 H2O + NADP+ (R08204, EC 1.14.13.122)
- Androstenedione + NADPH + H+ + Oxygen <=> Testololactone + NADP+ + H2O (R08205, EC 1.14.13.54)
- 17alpha-Hydroxyprogesterone + NADPH + H+ + Oxygen <=> Androstenedione + Acetate + NADP+ + H2O (R08206, EC 1.14.13.54)
- Marmesin + [Reduced NADPH---hemoprotein reductase] + Oxygen <=> Psoralen + [Oxidized NADPH---hemoprotein reductase] + Acetone + 2 H2O (R08207, EC 1.14.14.141)
- Dimethylallyl diphosphate + 2 Oxidized ferredoxin + H2O <=> 1-Hydroxy-2-methyl-2-butenyl 4-diphosphate + 2 Reduced ferredoxin + 2 H+ (R08210, EC 1.17.7.4)
- Betaine aldehyde + Oxygen + H2O <=> Betaine + Hydrogen peroxide (R08211, EC 1.1.3.17)
- Choline + 2 Oxygen + H2O <=> Betaine + 2 Hydrogen peroxide (R08212, EC 1.1.3.17)
- Capecitabine + H2O <=> 5'-Deoxy-5-fluorocytidine + 1-Pentanol + CO2 (R08220, EC 3.1.1.1)
- 5'-Deoxy-5-fluorocytidine + H2O <=> 5'-Deoxy-5-fluorouridine + Ammonia (R08221, EC 3.5.4.5)
- O-Phosphoseryl-tRNA(Sec) + Selenophosphoric acid + H2O <=> L-Selenocysteinyl-tRNA(Sec) + 2 Orthophosphate (R08224, EC 2.9.1.2)
- Tegafur + [Reduced NADPH---hemoprotein reductase] + Oxygen <=> 5-FU + Succinic aldehyde + [Oxidized NADPH---hemoprotein reductase] + H2O (R08225, EC 1.14.14.-)
- 5,6-Dihydro-5-fluorouracil + H2O <=> alpha-Fluoro-beta-ureidopropionic acid (R08227, EC 3.5.2.2)
- alpha-Fluoro-beta-ureidopropionic acid + H2O <=> alpha-Fluoro-beta-alanine + CO2 + Ammonia (R08228, EC 3.5.1.6)
- 6-Mercaptopurine + 2 H2O + 2 Oxygen <=> 6-Thiourate + 2 Hydrogen peroxide (R08235, EC 1.17.3.2)
- 6-Thioinosine-5'-monophosphate + NAD+ + H2O <=> 6-Thioxanthine 5'-monophosphate + NADH + H+ (R08240, EC 1.1.1.205)
- 6-Mercaptopurine ribonucleoside triphosphate + H2O <=> 6-Thioinosine-5'-monophosphate + Diphosphate (R08243, EC 3.6.1.66)
- 6-Thioxanthine 5'-monophosphate + ATP + L-Glutamine + H2O <=> 6-Thioguanosine monophosphate + AMP + Diphosphate + L-Glutamate (R08244, EC 6.3.5.2)
- N-Acetylisoniazid + H2O <=> Acetylhydrazine + Isonicotinic acid (R08249, EC 3.1.1.1, 3.5.1.-)
- Isoniazid + H2O <=> Isonicotinic acid + Hydrazine (R08251, EC 3.1.1.1, 3.5.1.-)
- Isoniazid + Pyruvate <=> Isoniazid pyruvate + H2O (R08253)
- Isoniazid + 2-Oxoglutarate <=> Isoniazid alpha-ketoglutaric acid + H2O (R08254)
- Irinotecan + H2O <=> SN-38 + 1,4'-Bipiperidine-1'-carboxylic acid (R08255, EC 3.1.1.1)
- Irinotecan + 2 [Reduced NADPH---hemoprotein reductase] + 2 Oxygen <=> NPC + Glutaral + 2 [Oxidized NADPH---hemoprotein reductase] + 2 H2O (R08257, EC 1.14.14.-)
- NPC + H2O <=> SN-38 + 4-Amino-1-piperidinecarboxylic acid (R08258, EC 3.1.1.1)
- SN38 glucuronide + H2O <=> SN-38 + D-Glucuronate (R08260, EC 3.2.1.31)
- Codeine + [Reduced NADPH---hemoprotein reductase] + Oxygen <=> Norcodeine + Formaldehyde + [Oxidized NADPH---hemoprotein reductase] + H2O (R08264, EC 1.14.14.-)
- Morphine + [Reduced NADPH---hemoprotein reductase] + Oxygen <=> Normorphine + Formaldehyde + [Oxidized NADPH---hemoprotein reductase] + H2O (R08265, EC 1.14.14.1)
- Tamoxifen + Oxygen + NADPH + H+ <=> Tamoxifen N-oxide + NADP+ + H2O (R08266, EC 1.14.13.8)
- Tamoxifen + NADPH + Oxygen + H+ <=> Hydroxytamoxifen + NADP+ + H2O (R08267, EC 1.14.14.1, 1.14.14.-)
- N-Desmethyltamoxifen + NADPH + Oxygen + H+ <=> Endoxifen + NADP+ + H2O (R08270, EC 1.14.14.1)
- Tamoxifen + NADPH + Oxygen + H+ <=> alpha-Hydroxytamoxifen + NADP+ + H2O (R08271, EC 1.14.14.-)
- (13Z,16Z)-Docosadienoyl-CoA + H2O <=> CoA + (13Z,16Z)-Docosadienoic acid (R08273, EC 3.1.2.-)
- N-Desmethyltamoxifen + NADPH + H+ + Oxygen <=> alpha-Hydroxy-N-desmethyltamoxifen + H2O + NADP+ (R08274, EC 1.14.14.-)
- Cyclophosphamide + NADPH + H+ + Oxygen <=> 4-Hydroxycyclophosphamide + NADP+ + H2O (R08275, EC 1.14.14.-)
- Aldophosphamide + Glutathione <=> 4-Glutathionyl cyclophosphamide + H2O (R08280, EC 2.5.1.18)
- Aldophosphamide + NAD+ + H2O <=> Carboxyphosphamide + NADH + H+ (R08282, EC 1.2.1.5)
- Aldophosphamide + NADP+ + H2O <=> Carboxyphosphamide + NADPH + H+ (R08283, EC 1.2.1.5)
- Ifosfamide + NADPH + H+ + Oxygen <=> 4-Hydroxyifosfamide + NADP+ + H2O (R08285, EC 1.14.14.-)
- Lidocaine + NADPH + Oxygen + H+ <=> 3-Hydroxylidocaine + NADP+ + H2O (R08294, EC 1.14.14.1, 1.14.14.-)
- Monoethylglycinexylidide + H2O <=> 2,6-Dimethylaniline + N-Ethylglycine (R08295, EC 3.1.1.1)
- Lidocaine + H2O <=> 2,6-Dimethylaniline + N,N-Diethylglycine (R08300, EC 3.1.1.1)
- Felbamate + NADPH + H+ + Oxygen <=> p-Hydroxyfelbamate + NADP+ + H2O (R08303, EC 1.14.14.-)
- Felbamate + NADPH + H+ + Oxygen <=> 2-Hydroxyfelbamate + NADP+ + H2O (R08304, EC 1.14.14.-)
- Felbamate + H2O <=> 2-Phenyl-1,3-propanediol monocarbamate + CO2 + Ammonia (R08305)
- 3-Carbamoyl-2-phenylpropionaldehyde + NAD+ + H2O <=> 3-Carbamoyl-2-phenylpropionic acid + NADH + H+ (R08307, EC 1.2.1.5)
- 5-Phenyl-1,3-oxazinane-2,4-dione + H2O <=> 3-Carbamoyl-2-phenylpropionic acid (R08311)
- Carbamazepine + NADPH + H+ + Oxygen <=> Carbamazepine-10,11-epoxide + NADP+ + H2O (R08312, EC 1.14.14.1, 1.14.14.-)
- Carbamazepine + NADPH + H+ + Oxygen <=> 3-Hydroxycarbamazepine + NADP+ + H2O (R08313, EC 1.14.14.-)
- Carbamazepine-10,11-epoxide + H2O <=> Dihydroxycarbazepine (R08314, EC 3.3.2.-)
- Valproic acid + NADPH + H+ + Oxygen <=> 4-Hydroxyvalproic acid + NADP+ + H2O (R08325, EC 1.14.14.-)
